OptFlux repository model AraGEM: Nitrite transporter
Organism: Arabidopsis thaliana
1 reaction.

1. TCP15
   Nitrite_c [cytosol] <-> Nitrite_p [plastid]